Lectin, galactoside-binding, soluble, 3 (gene LGALS3, UniProt Q0VBW6, BMDBP02037)

Organism: Bos taurus
Type: enzyme
General function: Involved in sugar binding

Associated metabolites:
Sucrose